A KEGG ortholog group

[Pathways]
* Signaling pathways regulating pluripotency of stem cells (map04550)

[Diseases]
* Athabascan brainstem dysgenesis syndrome (H00727)
* Hereditary congenital facial paresis (H02151)

[Functional classification]
* KEGG Orthology (KO) > Brite Hierarchies > Protein families: genetic information processing > Transcription factors
* Transcription factors > Eukaryotic type > Helix-turn-helix > Homeo domain ANTP: HOXL

This ortholog is homeobox protein HoxA/B/D1.
KEGG ortholog K09301
Symbol: HOX_1

[Genes in model organisms]
* Homo sapiens (human): HOXA1, HOXB1, HOXD1
* Mus musculus (house mouse): Hoxa1, Hoxb1, Hoxd1
* Drosophila melanogaster (fruit fly): lab
* Caenorhabditis elegans (nematode): ceh-13
* Rattus norvegicus (rat): Hoxd1, Hoxb1
* Danio rerio (zebrafish): hoxb1a, hoxb1b, hoxc1a, hoxa1a

[References]
* Hong YS et al. Structure and function of the HOX A1 human homeobox gene cDNA. Gene 159:209-14 (1995) PMID:7622051
* Frohman MA et al. Isolation of the mouse Hox-2.9 gene; analysis of embryonic expression suggests that positional information along the anterior-posterior axis is specified by mesoderm. Development 110:589-607 (1990) PMID:1983472
* Frohman MA and Martin GR. Isolation and analysis of embryonic expression of Hox-4.9, a member of the murine labial-like gene family. Mech Dev 38:55-67 (1992) PMID:1356009
